EC 3.4.21.B12: prostase (BRENDA) (part 1 of 2)
Reaction: proteolysis of polypeptides
Class: Hydrolases > Acting on peptide bonds (peptidases) > Serine endopeptidases
Synonyms: EM serine proteinase 1, EMSP1, enamel matrix serine protease 1, HK4, K4, kallikrein 1-related peptidase 4, kallikrein 4, kallikrein-4, kallikrein-4 proteinase, kallikrein-like protein 1, kallikrein-related peptidase, kallikrein-related peptidase 4, kallikrein-related peptidase-4, KLK, KLK-4 proteinase, KLK-L1, KLK4, More, peptidase S01.251, prostase, prostate cancer serine protease, PRSS17, S01.251, serine protease 1, serine protease 17

Protein:
- Homo sapiens, Sus scrofa [Takayama 2001, Beaufort 2006, Prezas 2006, Xi 2004, Obiezu 2005, Hart 2004, Westermann 2008, Debela 2006b, Fernando 2006, Klokk 2007, Davidson 2007, Wright 2006, Yamakoshi 2006, Ramsay 2008, Gao 2007, Wang 2010, Avgeris 2011]
- expressed in Pichia pastoris; Homo sapiens [Obiezu 2006]
- patients with epithelial ovarian carcinoma; Homo sapiens [Davidson 2005]
- Klk4 (Q9JIS2) (gene PRSS17); Mus musculus [Hu 2000]
- KLK4 (Q9XSN6) (EMSP1); Sus scrofa, Sus scrofa EMSP1 [Simmer 1998]
- KLK4 (Q9XSN6) (gene KLK4); Sus scrofa [Ryu 2002]
- KLK4 (Q9Y5K2); Homo sapiens [Yousef 2001, Debela 2008, Lu 2008, Tye 2009, Swedberg 2018, Papagerakis 2015, Perez 2017, Yang 2017, Fuhrman-Luck 2016, Vickers 2017]
- KLK4 (Q9Y5K2) (KLK4 (Q9Y5K2): gene KLK-L1; KLK4 (Q9Y5K2): gene prostase); Homo sapiens [Yousef 1999]
- KLK4 (Q9Y5K2) (gene KLK4); Homo sapiens [Stephenson 1999]
- KLK4 (Q9Y5K2) (gene PRSS17); Homo sapiens [Hu 2000]
- KLK4 (Q9Y5K2) (gene prostase); Homo sapiens [Nelson 1999]
- KLK4 (Q9Y5K2) (kallikrein 4 precursor); Homo sapiens [Boeckmann 2003]
- KLK4 (Q9Y5K2) (precursor); Homo sapiens [Debela 2006a]
- Q9YSK2; Homo sapiens [Lisle 2015, Mukai 2015]

Reaction and mechanism:
- proteolysis of polypeptides (active site residues: H71, D116, and S207); Sus scrofa [Simmer 1998]
- proteolysis of polypeptides (enzyme is a serine protease); Homo sapiens, Mus musculus, Sus scrofa [Yousef 2001, Stephenson 1999, Nelson 1999, Hu 2000, Ryu 2002]
- proteolysis of polypeptides (substrate binding pocket contains an Asp residue); Homo sapiens [Yousef 2001]

Natural substrates and products:
- enzyme is involved in tissue remodeling and cancer metastasis; Homo sapiens [Obiezu 2006]
- enzyme is regulated by steroid hormones, contains androgen response elements in the proximal promotor region; Homo sapiens [Yousef 2001]
- enzyme modulates the tumor-associated urokinase-type plasminogen activator/urokinase-type plasminogen activator receptor system activity by either activating the pro-enzyme form of urokinase-type plasminogen activator or cleaving the cell surface-associated urokinase-type plasminogen activator receptor; Homo sapiens [Beaufort 2006]
- enzyme participates in the degradation of enamel proteins in vivo; Sus scrofa [Ryu 2002]
- kallikrein-4 is a serine protease expressed during enamel maturation, and proteolytic processing of the enamel matrix by KLK4 is critical for proper enamel formation. In vitro dipeptidyl peptidase I activates pro-KLK4 to cleave a fluorogenic peptide containing a KLK4 cleavage site; Homo sapiens [Tye 2009]
- the enzyme performs proteolytic autoactivation; Homo sapiens [Lisle 2015]
- 52 kDa prostatic acid phosphatase + H2O -> 33 kDa prostatic acid phosphatase + 19 kDa fragment (enzyme may be involved in the physiological clearance of prostatic acid phosphatase); Homo sapiens [Takayama 2001]
- amelogenin + H2O -> ? (the enzyme plays a pivotal role during dental enamel formation by degrading the major enamel protein, amelogenin, prior to the final steps of enamel hardening. KLK4 self-destructs once amelogenin is degraded. It progressively loses activity, becomes aggregated, and autofragmented when incubated without substrate in both the presence and absence of reducer. However, with non-ionic detergent present as proxy substrate, KLK4 remains active and intact throughout); Homo sapiens [Perez 2017]
- matrix metalloproteinase-1 + H2O -> ? (the enzyme activates matrix metalloproteinase-1, a protease that promotes prostate tumor growth and metastasis. Matrix metalloproteinase-1 is produced in the tumor compartment of prostate cancer bone metastases, highlighting its accessibility to KLK4 at this site); Homo sapiens [Fuhrman-Luck 2016]
- plasma hepatocyte growth factor activator zymogen + H2O -> mature HGF activator + ? (activation, hepatocyte growth factor is mainly secreted from fibroblasts as an inactive single-chain precursor, which lacks biological activity); Homo sapiens [Mukai 2015]
- polypeptide + H2O -> peptides; Homo sapiens, Sus scrofa, Sus scrofa EMSP1, Mus musculus [Yousef 2001, Simmer 1998, Yousef 1999, Stephenson 1999, Hu 2000, Ryu 2002]
- polypeptide + H2O -> peptides (enzyme is involved in degradation of extracellular matrix and activation of prostate specific antigen PSA and other proteases); Homo sapiens [Nelson 1999]
- polypeptide + H2O -> peptides (enzyme is regulated by steroid hormones); Homo sapiens [Yousef 1999]
- polypeptide + H2O -> peptides (enzyme may be involved in the pathogenesis and/or progression of prostate, breast, and possibly other malgnancies); Homo sapiens [Yousef 1999]
- polypeptide + H2O -> peptides (enzyme plays a role in the physiologic processing of seminal plasma proteins , e.g. pro-PSA, as well as in the pathogenesis of prostate cancer through the activation of pro-PSA); Homo sapiens [Takayama 2001]
- pro-prostate-specific antigen + H2O -> activated prostate-specific antigen (activation of PSA); Homo sapiens [Takayama 2001]
- pro-prostate-specific antigen + H2O -> activated prostate-specific antigen (i.e. PSA); Homo sapiens [Takayama 2001]
- protease-activated receptor-1 + H2O -> ? (KLK4 cleaves protease-activated receptor-1 at the activation site on intact cell surface); Homo sapiens [Wang 2010]
- thrombospondin-1 + H2O -> ? (the enzyme liberates an N-terminal product, with purported angiogenic activity, from thrombospondin-1. It cleaves thrombospondin-1 in osteoblast-derived matrix); Homo sapiens [Fuhrman-Luck 2016]
- urokinase-type plasminogen activator + H2O -> ?; Homo sapiens [Fuhrman-Luck 2016]

Substrates and products:
- KLK4 initiates phosphorylation of ERK1/2 via PAR-2; Homo sapiens [Ramsay 2008]
- clearly prefers P1-Arg over Lys and Tyr; Homo sapiens [Debela 2006a]
- enzyme cleaves more efficiently after Arg compared to Lys at the P1 position and exhibits modest specificity for amino acids at P2 and P3 positions; Homo sapiens [Obiezu 2006]
- enzyme has a trypsin-type substrate specificty; Homo sapiens [Takayama 2001]
- no activity with pyroglu-Gly-Arg-4-nitroanilide, i.e. S-2444, and with 3-carbomethoxypropionyl-L-Arg-L-Pro-L-Tyr-4-nitroanilide, i.e. S-2586; Homo sapiens [Takayama 2001]
- no activity with serum albumin from human seminal plasma; Homo sapiens [Takayama 2001]
- position of predicted enzyme cleavage sites within the sequence and the folded protein, structure, overview; Homo sapiens [Lisle 2015]
- preference for Arg over Lys at position P1. KLK4 prefers as P2 residue the medium-sized polar Gln over the more hydrophobic Val, Leu, Thr, and Pro, whereas large aromatic and basic side chains are not accepted. Marked specificity for medium-sized to large hydrophobic P4 residues. Activation cleavage site: SCSQ-IING; Homo sapiens [Debela 2008]
- recombinant zymogen can be activated by thermolysin; Sus scrofa [Ryu 2002]
- two proteases are secreted into the enamel matrix of developing teeth. The early protease is enamelysin (MMP-20). The late protease is kallikrein 4. KLK4 aggressively degrades the retained organic matrix following the termination of enamel protein secretion. The principle functions of MMP-20 and KLK4 in dental enamel formation are to facilitate the orderly replacement of organic matrix with mineral, generating an enamel layer that is harder, less porous, and unstained by retained enamel proteins; Homo sapiens [Lu 2008]
- (Abz)-SKGR-SLIGK(N-[2,4-dintrophenyl]ethylenediamine)-Asp-OH -> ? (fluorescence quenched peptide spanning the PAR-2 activation site, is rapidly cleaved by KLK4); Homo sapiens [Ramsay 2008]
- 32 kDa enamelin + H2O -> ? (five cleavage sites on the C-terminal sides of R180, Y205, H206, M219 and R262. Kallikrein 4 digestion of the 32 kDa enamelin generates nine major cleavage products. 12 h of digestion with KLK4, all of the 32 kDa enamelin has been cleaved. Some cleavage products persist after 48 h of digestion); Sus scrofa [Yamakoshi 2006]
- 52 kDa prostatic acid phosphatase + H2O -> 33 kDa prostatic acid phosphatase + 19 kDa fragment (inactivation of substrate; product: products contain 256 and 73 amino acid residues, respectively); Homo sapiens [Takayama 2001]
- 52 kDa prostatic acid phosphatase + H2O -> 33 kDa prostatic acid phosphatase + 19 kDa fragment (primary cleavage site is the Arg73-Ser74 bond; product: products contain 256 and 73 amino acid residues, respectively); Homo sapiens [Takayama 2001]
- 52 kDa prostatic acid phosphatase + H2O -> 33 kDa prostatic acid phosphatase + 19 kDa fragment (recombinant self-activated, chimeric enzyme; product: products contain 256 and 73 amino acid residues, respectively); Homo sapiens [Takayama 2001]
- acetyl-FVQR-4-nitroanilide + H2O -> acetyl-FVQR + 4-nitroaniline; Homo sapiens [Swedberg 2018]
- amelogenin + H2O -> ?; Sus scrofa, Homo sapiens [Yamakoshi 2006, Perez 2017]
- amelogenin + H2O -> amelogenin fragments (20 kDa substrate); Sus scrofa, Sus scrofa EMSP1 [Simmer 1998]
- amelogenin + H2O -> amelogenin fragments (recombinant substrate from pig expressed in Escherichia coli strain XL-1 blue as His-tagged protein; product: product identification by N-terminal sequencing and mass spectrometry); Sus scrofa [Ryu 2002]
- benzoyl-L-Ile-L-Glu-Gly-L-Arg-4-nitroanilide + H2O -> benzoyl-L-Ile-L-Glu-Gly-L-Arg + 4-nitroaniline (fluorogenic substrate, i.e. S-2222); Homo sapiens [Takayama 2001]
- benzoyl-L-Ile-L-Glu-Gly-L-Arg-4-nitroanilide + H2O -> benzoyl-L-Ile-L-Glu-Gly-L-Arg + 4-nitroaniline (recombinant self-activated, chimeric enzyme); Homo sapiens [Takayama 2001]
- benzyl-FVR-p-nitroanilide + H2O -> ?; Homo sapiens [Ramsay 2008]
- benzyloxycarbonyl-FR-7-amido-4-methylcoumarin + H2O -> benzyloxycarbonyl-FR + 7-amino-4-methylcoumarin; Homo sapiens [Debela 2006a]
- benzyloxycarbonyl-LR-7-amido-4-methylcoumarin + H2O -> benzyloxycarbonyl-LR + 7-amino-4-methylcoumarin; Homo sapiens [Debela 2006a]
- casein + H2O -> ? (zymograph assay); Sus scrofa [Ryu 2002]
- collagen I + H2O -> ? (limited degradation); Homo sapiens [Obiezu 2006]
- Collagen IV + H2O -> ? (limited degradation); Homo sapiens [Obiezu 2006]
- D-Pro-L-Phe-L-Arg-4-nitroanilide + H2O -> D-Pro-L-Phe-L-Arg + 4-nitroaniline (fluorogenic substrate, i.e. S-2302); Homo sapiens [Takayama 2001]
- D-Pro-L-Phe-L-Arg-4-nitroanilide + H2O -> D-Pro-L-Phe-L-Arg + 4-nitroaniline (recombinant self-activated, chimeric enzyme); Homo sapiens [Takayama 2001]
- D-Val-L-Leu-L-Lys-4-nitroanilide + H2O -> D-Val-L-Leu-L-Lys + 4-nitroaniline (fluorogenic substrate, i.e. S-2251); Homo sapiens [Takayama 2001]
- D-Val-L-Leu-L-Lys-4-nitroanilide + H2O -> D-Val-L-Leu-L-Lys + 4-nitroaniline (recombinant self-activated, chimeric enzyme); Homo sapiens [Takayama 2001]
- D-Val-Leu-Arg-4-nitroanilide + H2O -> D-Val-Leu-Arg + 4-nitroaniline (fluorogenic substrate, i.e. S-2266); Homo sapiens [Takayama 2001]
- D-Val-Leu-Arg-4-nitroanilide + H2O -> D-Val-Leu-Arg + 4-nitroaniline (recombinant self-activated, chimeric enzyme); Homo sapiens [Takayama 2001]
- D-Val-Leu-Arg-7-amido-4-trifluoromethyl coumarin + H2O -> D-Val-Leu-Arg + 7-amino-4-trifluoromethyl coumarin; Homo sapiens [Fuhrman-Luck 2016]
- EKK-7-amido-4-methylcoumarin + H2O -> EKK + 7-amino-4-methylcoumarin (9% of the activity with VPR-7-amido-4-methylcoumarin); Homo sapiens [Obiezu 2006]
- fibrinogen alpha-chain + H2O -> ?; Homo sapiens [Obiezu 2006]
- Gelatin + H2O -> ? (zymograph assay); Sus scrofa, Sus scrofa EMSP1 [Simmer 1998, Ryu 2002]
- GPR-7-amido-4-methylcoumarin + H2O -> GPR + 7-amino-4-methylcoumarin (20% of the activity with VPR-7-amido-4-methylcoumarin); Homo sapiens [Obiezu 2006]
- human ephrin-B2 + H2O -> ? (low activity with recombinant human enzyme and human substrate); Homo sapiens [Lisle 2015]
- matrix metalloproteinase-1 + H2O -> ?; Homo sapiens [Fuhrman-Luck 2016]
- murine ephrin-B2 + H2O -> ? (the substrate harbors N-glycosylation sites its extracellular domain sequence, R27-R178, good activity with recombinant human enzyme and murine substrate, the primary enzyme cleavage site in murine ephrin-B2 is verified as located between extracellular domain residues Arg178 and N179; product: cleavage fragments, overview); Homo sapiens [Lisle 2015]
- plasma hepatocyte growth factor activator zymogen + H2O -> mature HGF activator + ? (conversion to an active two-chain form); Homo sapiens [Mukai 2015]
- polypeptide + H2O -> peptides; Homo sapiens [Nelson 1999, Takayama 2001]
- pro-prostate-specific antigen + H2O -> activated prostate-specific antigen (activation of substrate); Homo sapiens [Takayama 2001]
- pro-prostate-specific antigen + H2O -> activated prostate-specific antigen (recombinant self-activated, chimeric enzyme); Homo sapiens [Takayama 2001]
- pro-urokinase-type plasminogen activator + H2O -> activated urokinase-type plasminogen activator (activation of substrate); Homo sapiens [Takayama 2001]
- pro-urokinase-type plasminogen activator + H2O -> activated urokinase-type plasminogen activator (i.e. pro-uPA); Homo sapiens [Takayama 2001]
- pro-urokinase-type plasminogen activator + H2O -> activated urokinase-type plasminogen activator (recombinant self-activated, chimeric enzyme); Homo sapiens [Takayama 2001]
- proform of KLK3 + H2O -> ? (Ile-Leu-Ser-Arg-/-Ile-Val activation site); Homo sapiens [Debela 2008]
- QAR-7-amido-4-methylcoumarin + H2O -> QAR + 7-amino-4-methylcoumarin (38% of the activity with VPR-7-amido-4-methylcoumarin); Homo sapiens [Obiezu 2006]
- thrombospondin-1 + H2O -> ?; Homo sapiens [Fuhrman-Luck 2016]
- Tos-Gly-Pro-Arg-7-amido-4-methylcoumarin + H2O -> ?; Homo sapiens [Debela 2006b]
- tosyl-Gly-Pro-Arg-7-amido-4-methylcoumarin + H2O -> tosyl-Gly-Pro-Arg + 7-amino-4-methylcoumarin; Homo sapiens [Debela 2006b]
- urokinase-type plasminogen activator + H2O -> ? (cleaves after Pro-Arg-Phe-Lys); Homo sapiens [Debela 2008]
- urokinase-type plasminogen activator receptor + H2 -> ? (cleavage occurs in D1-D2 linker sequence and, to a lesser extent, in D3 juxtamembrane domain); Homo sapiens [Beaufort 2006]
- urokinase-type plasminogen activator receptor + H2O -> ? (cleaves after Thr-Tyr-Ser-Arg as well as in the sequence Val-Gln-Tyr-Arg-/-Ser-Gly); Homo sapiens [Debela 2008]
- VLK-7-amido-4-methylcoumarin + H2O -> VLK + 7-amino-4-methylcoumarin (60% of the activity with VPR-7-amido-4-methylcoumarin); Homo sapiens [Obiezu 2006]
- VPR-7-amido-4-methylcoumarin + H2O -> VPR + 7-amino-4-methylcoumarin; Homo sapiens [Obiezu 2006]
- Z-FVR-p-nitroanilide + H2O -> Z-FVR + p-nitroaniline; Homo sapiens [Debela 2006b]
- Z-Phe-Val-Arg-p-nitroanilide + H2O -> ?; Homo sapiens [Debela 2006b]

Activators (+):
- no activation of recombinant zymogen by native KLK4 enzyme in vitro; Sus scrofa [Ryu 2002]
- androgens (up-regulation of gene expression); Homo sapiens [Yousef 2001, Yousef 1999]
- doxycycline; Homo sapiens [Klokk 2007]
- progestins; Homo sapiens [Yousef 1999]
- progestins (up-regulation of gene expression); Homo sapiens [Yousef 1999]
- progestins (up-regulation of gene expression in breast carcinoma); Homo sapiens [Yousef 2001]
- recombinant pig enamelysin (can activate the recombinant zymogen in vitro); Sus scrofa [Ryu 2002]
- Thermolysin (activates recombinant KLK4); Homo sapiens [Ramsay 2008]
- Thermolysin (can activate the recombinant zymogen in vitro); Sus scrofa [Ryu 2002]

Inhibitors (-):
- inhibition of KLK4 expression results in diminished invasive potential in OSCC cell lines; Homo sapiens [Papagerakis 2015]
- alpha2-antiplasmin; Homo sapiens [Fuhrman-Luck 2016]
- Aprotinin (complex formation with the self-activated recombinant, chimeric enzyme); Homo sapiens [Takayama 2001]
- Aprotinin (markedly decreases migratory potential of K4 clones); Homo sapiens [Gao 2007]
- benzamidine (93% inhibition at 10 mM); Homo sapiens [Takayama 2001]
- Co2+; Homo sapiens [Debela 2006b]
- MCoTI-II (a 34-amino acid cyclic peptide found in the seeds of Momordica cochinchinensis. By grafting a preferred KLK4 cleavage sequence into MCoTI-II, a highly potent KLK4 inhibitor is produced that displays 100000fold selectivity over related kallikreins and the ability to penetrate cells. Additionally, by substituting positively charged noncontact residues in this compound, a potent and selective KLK4 inhibitor is produced that does not penetrate cells. The inhibitors are shown to be nontoxic to human cells and stable in human serum. These KLK4 inhibitors provide useful chemical tools to further define the role(s) of both intracellular and extracellular KLK4 in prostate cancer cell lines and disease models); Homo sapiens [Swedberg 2018]
- Nalpha-p-tosyl-L-lysine chloromethyl ketone (85% inhibition at 1 mM; i.e. TLCK); Homo sapiens [Takayama 2001]
- Ni2+; Homo sapiens [Debela 2006b]
- siRNA (mediates knockdown of endogenous KLK4 in LNCaP prostate cancer cells whereby inhibiting their proliferation); Homo sapiens [Klokk 2007]
- Soybean trypsin inhibitor (99% inhibition at 1 mg/ml); Homo sapiens [Takayama 2001]
- Zn2+ (enzyme activity is high at zinc concentrations below 0.001 mM and decreases to about 30% at 0.1 mM. Zinc affects the K4 active site via the salt-bridge formed between the N terminus and Asp194 required for a functional active site); Homo sapiens [Debela 2006b]

IC50:
- 0.016 mM for Zn2+ (in 50 mM HEPES (pH 7.0), 150 mM NaCl, 10 mM CaCl2 buffer, at 25°C); Homo sapiens [Debela 2006b]
- 0.0164 mM for Zn2+ (permanent residual activity); Homo sapiens [Debela 2006b]
- 0.1 mM for Ni2+; Homo sapiens [Debela 2006b]
- 0.1 mM for Ni2+ (in 50 mM HEPES (pH 7.0), 150 mM NaCl, 10 mM CaCl2 buffer, at 25°C); Homo sapiens [Debela 2006b]

KM:
- 0.008 mM for (Abz)-SKGR-SLIGK(N-[2,4-dintrophenyl]ethylenediamine)-Asp-OH; Homo sapiens [Ramsay 2008]
- 0.0207 mM for Z-FVR-p-nitroanilide (in 50 mM HEPES (pH 7.0), 150 mM NaCl, 10 mM CaCl2 buffer, at 25°C); Homo sapiens [Debela 2006b]
- 0.0207 mM for Z-Phe-Val-Arg-p-nitroanilide (monomeric K4); Homo sapiens [Debela 2006b]
- 0.0469 mM for benzyl-FVR-p-nitroanilide (thermolysin activated recombinant KLK4); Homo sapiens [Ramsay 2008]
- 0.049 mM for VPR-7-amido-4-methylcoumarin (pH 8.0, 37°C); Homo sapiens [Obiezu 2006]
- 0.052 mM for VLK-7-amido-4-methylcoumarin (pH 8.0, 37°C); Homo sapiens [Obiezu 2006]
- 0.065 mM for acetyl-FVQR-4-nitroanilide (pH 7.4, temperature not specified in the publication); Homo sapiens [Swedberg 2018]

kcat:
- 0.0078 s-1 for VLK-7-amido-4-methylcoumarin (pH 8.0, 37°C); Homo sapiens [Obiezu 2006]
- 0.033 s-1 for VPR-7-amido-4-methylcoumarin (pH 8.0, 37°C); Homo sapiens [Obiezu 2006]
- 1.8 s-1 for benzyl-FVR-p-nitroanilide (thermolysin activated recombinant KLK4); Homo sapiens [Ramsay 2008]
- 3.64 s-1 for Z-FVR-p-nitroanilide (in 50 mM HEPES (pH 7.0), 150 mM NaCl, 10 mM CaCl2 buffer, at 25°C); Homo sapiens [Debela 2006b]
- 3.64 s-1 for Z-Phe-Val-Arg-p-nitroanilide (monomeric K4); Homo sapiens [Debela 2006b]
- 7.9 s-1 for (Abz)-SKGR-SLIGK(N-[2,4-dintrophenyl]ethylenediamine)-Asp-OH; Homo sapiens [Ramsay 2008]

Specific activity:
- 0.31 µmol/min/mg (purified recombinant enzyme, substrate H-D-Val-L-Leu-L-Lys-4-nitroanilide); Homo sapiens [Takayama 2001]
- 0.67 µmol/min/mg (purified recombinant enzyme, substrate N-benzoyl-L-Ile-L-Glu-Gly-L-Arg-4-nitroanilide); Homo sapiens [Takayama 2001]
- 1.12 µmol/min/mg (purified recombinant enzyme, substrate H-D-Pro-L-Phe-L-Arg-4-nitroanilide); Homo sapiens [Takayama 2001]
- 1.42 µmol/min/mg (purified recombinant enzyme, substrate H-D-Val-Leu-Arg-4-nitroanilide); Homo sapiens [Takayama 2001]

Function:
- malfunction (KLK4 dysfunction causes some types of developmental defect in enamel); Homo sapiens [Perez 2017]
- metabolism (KLK4 activates matrix metalloproteinase-1, a protease that promotes prostate tumor growth and metastasis. It is a potential multifunctional regulator of prostate cancer progression); Homo sapiens [Fuhrman-Luck 2016]
- physiological function (kallikrein-related peptidase-4 (KLK4) initiates tumor-stroma interactions in prostate cancer through protease-activated receptor-1 (PAR-1). KLK4 triggers transmembrane signaling and upregulates interleukin-6 in WPMY-1 cells through PAR-1. Cancer epithelium produces KLK4 to activate PAR-1 in the surrounding stroma, which in-turn releases cytokines (interleukin-6) that stimulate cancer cells to proliferate and increase production of kallikreins); Homo sapiens [Wang 2010]
- physiological function (the enzyme activates the hepatocyte growth factor, a multifunctional growth factor that plays an important role in cancer progression via its specific receptor tyrosine kinase MET, a c-met proto-oncogene product. Correlation between phospho-MET, MET, KLK4 expression and clinicopathological parameters, overview); Homo sapiens [Mukai 2015]
- physiological function (the enzyme plays a pivotal role during dental enamel formation by degrading the major enamel protein, amelogenin, prior to the final steps of enamel hardening. KLK4 binds hydroxyapatite directly); Homo sapiens [Perez 2017]
- physiological function (the enzyme serves vital functions in dental enamel formation. KLK4 is involved in degradation of extracellular matrix proteins and it is thought that this proteolytic activity can also promote tumor invasion and metastasis. KLK4 expression is stronger in primary tumors that later either recurred or developed metastases, suggesting that its preferential expression in OSCC might contribute to individual tumor biology); Homo sapiens [Papagerakis 2015]
- physiological function (the enzyme substrate murine ephrin-B2 is glycosylated and this post-translational modification may regulate the enzyme cleavage activity); Homo sapiens [Lisle 2015]

References:
[Boeckmann 2003] Boeckmann, B.; Bairoch, A.; Apweiler, R.; Blatter, M.C.; Estreicher, A.; Gasteiger, E.; Martin M.J.; Michoud, K.; O'Donovan, C.; Phan, I.; Pilbout, S.; Schneider, M. The SWISS-PROT protein knowledgebase and its supplement TrEMBL (2003), Nucleic Acids Res., 31, 365-370.
[Yousef 2001] Yousef, G.M.; Diamandis, E.P. The new human tissue kallikrein gene family: structure, function, and association to disease (2001), Endocr. Rev., 22, 184-204.
[Simmer 1998] Simmer, J.P.; Fukae, M.; Tanabe, T.; Yamakoshi, Y.; Uchida, T.; Xue, J.; Margolis, H.C.; Shimizu, M.; DeHart, B.C.; Hu, J.C.C.; Bartlett, J.D. Purification, characterization, and cloning of enamel matrix serine proteinase 1 (1998), J. Dent. Res., 77, 377-386.
[Yousef 1999] Yousef, G.M.; Obiezu, C.V.; Luo, L.Y.; Black, M.H.; Diamandis, E.P. Prostase/KLK-L1 is a new member of the human kallikrein gene family, is expressed in prostate and breast tissues, and is hormonally regulated (1999), Cancer Res., 59, 4252-4256.
[Stephenson 1999] Stephenson, S.A.; Verity, K.; Ashworth, L.K.; Clements, J.A. Localization of a new prostate-specific antigen-related serine protease gene, KLK4, is evidence for an expanded human kallikrein gene family cluster on chromosome 19q13.3-13.4 (1999), J. Biol. Chem., 274, 23210-23214.
[Nelson 1999] Nelson, P.S.; Gan, L.; Ferguson, C.; Moss, P.; Gelinas, R.; Hood, L.; Wang, K. Molecular cloning and characterization of prostase, an androgen-regulated serine protease with prostate-restricted expression (1999), Proc. Natl. Acad. Sci. USA, 96, 3114-3119.
[Hu 2000] Hu, J.C.C.; Zhang, C.; Sun, X.; Yang, Y.; Cao, X.; Ryu, O.; Simmer, J.P. Characterization of the mouse and human PRSS17 genes, their relationship to other serine proteases, and the expression of PRSS17 in developing mouse incisors (2000), Gene, 251, 1-8.
[Takayama 2001] Takayama, T.K.; McMullen, B.A.; Nelson, P.S.; Matsumura, M.; Fujikawa, K. Characterization of hK4 (prostase), a prostate-specific serine protease: activation of the precursor of prostate specific antigen (pro-PSA) and single-chain urokinase-type plasminogen activator and degradation of prostatic acid phosphatase (2001), Biochemistry, 40, 15341-15348.
[Ryu 2002] Ryu, O.; Hu, J.C.; Yamakoshi, Y.; Villemain, J.L.; Cao, X.; Zhang, C.; Bartlett, J.D.; Simmer, J.P. Porcine kallikrein-4 activation, glycosylation, activity, and expression in prokaryotic and eukaryotic hosts (2002), Eur. J. Oral Sci., 110, 358-365.
[Beaufort 2006] Beaufort, N.; Debela, M.; Creutzburg, S.; Kellermann, J.; Bode, W.; Schmitt, M.; Pidard, D.; Magdolen, V. Interplay of human tissue kallikrein 4 (hK4) with the plasminogen activation system: hK4 regulates the structure and functions of the urokinase-type plasminogen activator receptor (uPAR) (2006), Biol. Chem., 387, 217-222.
[Prezas 2006] Prezas, P.; Arlt, M.J.; Viktorov, P.; Soosaipillai, A.; Holzscheiter, L.; Schmitt, M.; Talieri, M.; Diamandis, E.P.; Krueger, A.; Magdolen, V. Overexpression of the human tissue kallikrein genes KLK4, 5, 6, and 7 increases the malignant phenotype of ovarian cancer cells (2006), Biol. Chem., 387, 807-811.
[Davidson 2005] Davidson, B.; Xi, Z.; Klokk, T.I.; Trope, C.G.; D?rum, A.; Scheistr?en, M.; Saatcioglu, F. Kallikrein 4 expression is up-regulated in epithelial ovarian carcinoma cells in effusions (2005), Am. J. Clin. Pathol., 123, 360-368.
[Obiezu 2006] Obiezu, C.V.; Michael, I.P.; Levesque, M.A.; Diamandis, E.P. Human kallikrein 4: enzymatic activity, inhibition, and degradation of extracellular matrix proteins (2006), Biol. Chem., 387, 749-759.
[Xi 2004] Xi, Z.; Klokk, T.I.; Korkmaz, K.; Kurys, P.; Elbi, C.; Risberg, B.; Danielsen, H.; Loda, M.; Saatcioglu, F. Kallikrein 4 is a predominantly nuclear protein and is overexpressed in prostate cancer (2004), Cancer Res., 64, 2365-2370.
[Obiezu 2005] Obiezu, C.V.; Shan, S.J.; Soosaipillai, A.; Luo, L.Y.; Grass, L.; Sotiropoulou, G.; Petraki, C.D.; Papanastasiou, P.A.; Levesque, M.A.; Diamandis, E.P. Human kallikrein 4: quantitative study in tissues and evidence for its secretion into biological fluids (2005), Clin. Chem., 51, 1432-1442.
[Hart 2004] Hart, P.S.; Hart, T.C.; Michalec, M.D.; Ryu, O.H.; Simmons, D.; Hong, S.; Wright, J.T. Mutation in kallikrein 4 causes autosomal recessive hypomaturation amelogenesis imperfecta (2004), J. Med. Genet., 41, 545-549.
[Westermann 2008] Westermann, D.; Schultheiss, H.P.; Tschoepe, C. New perspective on the tissue kallikrein-kinin system in myocardial infarction: role of angiogenesis and cardiac regeneration (2008), Int. Immunopharmacol., 8, 148-154.
[Debela 2006a] Debela, M.; Magdolen, V.; Schechter, N.; Valachova, M.; Lottspeich, F.; Craik, C.S.; Choe, Y.; Bode, W.; Goettig, P. Specificity profiling of seven human tissue kallikreins reveals individual subsite preferences (2006), J. Biol. Chem., 281, 25678-25688.
[Debela 2006b] Debela, M.; Magdolen, V.; Grimminger, V.; Sommerhoff, C.; Messerschmidt, A.; Huber, R.; Friedrich, R.; Bode, W.; Goettig, P. Crystal structures of human tissue kallikrein 4: activity modulation by a specific zinc binding site (2006), J. Mol. Biol., 362, 1094-1107.
[Fernando 2006] Fernando, S.C.; Buck, J.S.; Ashworth, M.D.; Ross, J.W.; Geisert, R.D.; DeSilva, U. Porcine endometrial and conceptus tissue kallikrein 1, 4, 11, and 14 gene expression (2006), Reproduction, 132, 939-947.
[Klokk 2007] Klokk, T.I.; Kilander, A.; Xi, Z.; Waehre, H.; Risberg, B.; Danielsen, H.E.; Saatcioglu, F. Kallikrein 4 is a proliferative factor that is overexpressed in prostate cancer (2007), Cancer Res., 67, 5221-5230.
[Davidson 2007] Davidson, B.; Xi, Z.; Saatcioglu, F. Kallikrein 4 is expressed in malignant mesothelioma--further evidence for the histogenetic link between mesothelial and epithelial cells (2007), Diagn. Cytopathol., 35, 80-84.
[Wright 2006] Wright, J.T.; Daly, B.; Simmons, D.; Hong, S.; Hart, S.P.; Hart, T.C.; Atsawasuwan, P.; Yamauchi, M. Human enamel phenotype associated with amelogenesis imperfecta and a kallikrein-4 (g.2142G>A) proteinase mutation (2006), Eur. J. Oral Sci., 114 Suppl 1; 13-7, discussion 39-41, 379.
[Yamakoshi 2006] Yamakoshi, Y.; Hu, J.C.; Fukae, M.; Yamakoshi, F.; Simmer, J.P. How do enamelysin and kallikrein 4 process the 32-kDa enamelin? (2006), Eur. J. Oral Sci., 114 Suppl 1; 45-51; discussion 93-5, 379-80.
[Ramsay 2008] Ramsay, A.J.; Dong, Y.; Hunt, M.L.; Linn, M.; Samaratunga, H.; Clements, J.A.; Hooper, J.D. Kallikrein-related peptidase (KLK) 4 initiates intracellular signalling via protease-activated receptors (PARs). KLK4 and PAR-2 are co-expressed during prostate cancer progression (2008), J. Biol. Chem., 283, 12293-12304.
[Gao 2007] Gao, J.; Collard, R.L.; Bui, L.; Herington, A.C.; Nicol, D.L.; Clements, J.A. Kallikrein 4 is a potential mediator of cellular interactions between cancer cells and osteoblasts in metastatic prostate cancer (2007), Prostate, 67, 348-360.
[Debela 2008] Debela, M.; Beaufort, N.; Magdolen, V.; Schechter, N.M.; Craik, C.S.; Schmitt, M.; Bode, W.; Goettig, P. Structures and specificity of the human kallikrein-related peptidases KLK 4, 5, 6, and 7 (2008), Biol. Chem., 389, 623-632.
[Lu 2008] Lu, Y.; Papagerakis, P.; Yamakoshi, Y.; Hu, J.C.; Bartlett, J.D.; Simmer, J.P. Functions of KLK4 and MMP-20 in dental enamel formation (2008), Biol. Chem., 389, 695-700.
[Tye 2009] Tye, C.E.; Pham, C.T.; Simmer, J.P.; Bartlett, J.D. DPPI may activate KLK4 during enamel formation (2009), J. Dent. Res., 88, 323-327.
[Wang 2010] Wang, W.; Mize, G.J.; Zhang, X.; Takayama, T.K. Kallikrein-related peptidase-4 initiates tumor-stroma interactions in prostate cancer through protease-activated receptor-1 (2010), Int. J. Cancer, 126, 599-610.
[Avgeris 2011] Avgeris, M.; Stravodimos, K.; Scorilas, A. Kallikrein-related peptidase 4 gene (KLK4) in prostate tumors: quantitative expression analysis and evaluation of its clinical significance (2011), Prostate, 71, 1780-1789.
[Lisle 2015] Lisle, J.E.; Mertens-Walker, I.; Stephens, C.R.; Stansfield, S.H.; Clements, J.A.; Herington, A.C.; Stephenson, S.A. Murine, but not human, ephrin-B2 can be efficiently cleaved by the serine protease kallikrein-4: implications for xenograft models of human prostate cancer (2015), Exp. Cell Res., 333, 136-146.
[Mukai 2015] Mukai, S.; Yorita, K.; Yamasaki, K.; Nagai, T.; Kamibeppu, T.; Sugie, S.; Kida, K.; Onizuka, C.; Tsukino, H.; Kamimura, T.; Kamoto, T.; Kataoka, H. Expression of human kallikrein 1-related peptidase 4 (KLK4) and MET phosphorylation in prostate cancer tissue: immunohistochemical analysis (2015), Hum. Cell, 28, 133-142.
[Swedberg 2018] Swedberg, J.E.; Ghani, H.A.; Harris, J.M.; de Veer, S.J.; Craik, D.J. Potent, selective, and cell-penetrating inhibitors of kallikrein-related peptidase 4 based on the cyclic peptide MCoTI-II (2018), ACS Med. Chem. Lett., 9, 1258-1262 .
[Papagerakis 2015] Papagerakis, P.; Pannone, G.; Zheng, L.I.; Athanassiou-Papaefthymiou, M.; Yamakoshi, Y.; McGuff, H.S.; Shkeir, O.; Ghirtis, K.; Papagerakis, S. Clinical significance of kallikrein-related peptidase-4 in oral cancer (2015), Anticancer Res., 35, 1861-1866 .
[Perez 2017] Perez, V.; Mangum, J.; Hubbard, M. Direct evidence that KLK4 is a hydroxyapatite-binding protein (2017), Biochem. Biophys. Res. Commun., 495, 1896-1900 .
[Yang 2017] Yang, F.; Aubele, M.; Walch, A.; Gross, E.; Napieralski, R.; Zhao, S.; Ahmed, N.; Kiechle, M.; Reuning, U.; Dorn, J.; Sweep, F.; Magdolen, V.; Schmitt, M. Tissue kallikrein-related peptidase 4 (KLK4), a novel biomarker in triple-negative breast cancer (2017), Biol. Chem., 398, 1151-1164 .
[Fuhrman-Luck 2016] Fuhrman-Luck, R.A.; Stansfield, S.H.; Stephens, C.R.; Loessner, D.; Clements, J.A. Prostate cancer-associated kallikrein-related peptidase 4 activates matrix metalloproteinase-1 and thrombospondin-1 (2016), J. Proteome Res., 15, 2466-2478 .
[Vickers 2017] Vickers, A.; Vertosick, E.A.; Sjoberg, D.D.; Roobol, M.J.; Hamdy, F.; Neal, D.; Bjartell, A.; Hugosson, J.; Donovan, J.L.; Villers, A.; Zappala, S.; Lilja, H. Properties of the 4-kallikrein panel outside the diagnostic gray zone meta-analysis of patients with positive digital rectal examination or prostate specific antigen 10 ng/ml and above (2017), J. Urol., 197, 607-613 .